Reaction: (R)-carnitine [side 1] + O-tetradecanoyl-(R)-carnitine [side 2] = (R)-carnitine [side 2] + O-tetradecanoyl-(R)-carnitine [side 1]
Mass and charge balanced. Transport between compartments.
Compounds:
- (R)-carnitine (MNXM1105737; chebi:16347), C7H15NO3, charge 0, SMILES C[N+](C)(C)C[C@H](O)CC(=O)[O-]
- O-tetradecanoyl-(R)-carnitine (MNXM83844; chebi:84634), C21H41NO4, charge 0, SMILES CCCCCCCCCCCCCC(=O)O[C@H](CC(=O)[O-])C[N+](C)(C)C

The same reaction in each source database:
- BiGG: L-Carnitine [cytosol] + Tetradecanoyl carnitine [mitochondrion] = L-Carnitine [mitochondrion] + Tetradecanoyl carnitine [cytosol]
- BiGG: L-Carnitine [mitochondrion] + Tetradecanoylcarnitine [cytosol] = L-Carnitine [cytosol] + Tetradecanoylcarnitine [mitochondrion]

Names: Tetradecanoyl-l-carnitine:carnitine antiport (Cytosol to mitochondira); HMR 2609

Source identifiers: BiGG CARN140t_m, BiGG HMR_2609
MetaNetX MNXR155030
